GNRHR2P1 (Homo sapiens): relations recorded in Comparative Toxicogenomics Database

GNRHR2P1 is affected by methylparaben [PMID 31745603].